Curated chemical-gene interactions, Comparative Toxicogenomics Database
Organism: Macaca mulatta

The compound results in increased expression of protein:
- CXCL8, IL6 (PMID 28208028)

Interactions in context:
- Smoke inhibits the reaction [the compound results in increased expression of CXCL8 protein] (PMID 28208028)
- Smoke inhibits the reaction [the compound results in increased expression of IL6 protein] (PMID 28208028)

Compound: Antigens, Bacterial (MeSH D000942)
